EC 2.4.99.2: beta-D-galactosyl-(1->3)-N-acetyl-beta-D-galactosaminide alpha-2,3-sialyltransferase (BRENDA)
Reaction: CMP-N-acetyl-beta-neuraminate + a beta-D-galactosyl-(1->3)-N-acetyl-beta-D-galactosaminyl-R = CMP + an N-acetyl-alpha-neuraminyl-(2->3)-beta-D-galactosyl-(1->3)-N-acetyl-beta-D-galactosaminyl-R
Class: Transferases > Glycosyltransferases > Transferring other glycosyl groups
Synonyms: alpha(2,3)-sialyltransferase IV, alpha(2,3)sialyltransferases, alpha2,3-sialyltransferase, CMP-N-acetylneuraminate:D-galactosyl-N-acetyl-D-galactosaminyl-(N-acetylneuraminyl)-D-galactosyl-D-glucosyl-(1<->1)-ceramide N-acetylneuraminyltransferase, CMP-N-acetylneuraminate:monosialoganglioside alpha2->3 sialyltransferase, CMP-NANA:GM1 sialyltransferase, CMP-NeuAc:GM1 (Galbeta1,4GalNAc) alpha2-3 sialyltransferase, CMP-NeuAc:GM1 alpha2-3 sialyltransferase, CMP-NeuAc:GM1alpha2-3-sialyltransferase, GD1a synthase, GD1a-synthase, GD1b-SAT, monosialoganglioside sialyltransferase, monosialylganglioside-2,3-sialyltransferase, SAT IV, SAT-4, sialyltransferase IV, sialyltransferase, cytidine monophosphoacetylneuraminate-monosialoganglioside, ST-IV, ST3 beta-galactoside alpha-2,3-sialyltransferase 4, ST3Gal IV, ST3Gal-II, ST3GAL4, ST3GalIV